N1a-N1b:*-C2c:C1c-C1c
KEGG reaction class RC00380 (atom-type changes at the reaction centre, the different atoms and the matched atoms)

[Substrate-product pairs]
- L-Aspartate / N-Amidino-L-aspartate
- L-Aspartate / N-(L-Arginino)succinate

[Reactions]
- N-Amidino-L-aspartate + H2O <=> L-Aspartate + Urea (R00777)
- ATP + L-Citrulline + L-Aspartate <=> AMP + Diphosphate + N-(L-Arginino)succinate (R01954)

[Pathways]
- Arginine biosynthesis (rn00220)
- Alanine, aspartate and glutamate metabolism (rn00250)
- Metabolic pathways (rn01100)
- Biosynthesis of secondary metabolites (rn01110)

[Orthologs]
- argininosuccinate synthase [EC:6.3.4.5] (K01940)
